Organism: Rhodospirillum rubrum

Sub-pathway: iminoaspartate from L-aspartate (oxidase route)
Step 1 of 1: L-aspartate oxidase, gene nadB, UniProt Q59767, EC 1.4.3.16
  L-aspartate + O2 => iminosuccinate + H2O2 [RHEA:25876]
  Cofactors: FAD
  Location: Cytoplasm
  Function: Catalyzes the oxidation of L-aspartate to iminoaspartate, the first step in the de novo biosynthesis of NAD(+).
  Evidence for the pathway: by similarity

Sub-pathway: nicotinate D-ribonucleotide from quinolinate
Step 1 of 1: Probable nicotinate-nucleotide pyrophosphorylase [carboxylating], gene nadC, UniProt P77938, EC 2.4.2.19
  nicotinate beta-D-ribonucleotide + CO2 + diphosphate = quinolinate + 5-phospho-alpha-D-ribose 1-diphosphate + 2 H(+) [RHEA:12733]

Pathway: NAD(+) biosynthesis (cofactor biosynthesis) in Rhodospirillum rubrum.
